Reaction: (1R,2S)-naphthalene 1,2-oxide (MNXM3390) = 1-naphthol (MNXM4238)
Mass and charge balanced.

The same reaction in each source database:
- KEGG: (1R,2S)-Naphthalene 1,2-oxide <=> 1-Naphthol
- ModelSEED: (1R,2S)-Naphthalene epoxide = 1-Naphthol
- VMH: naphthalene epoxide => 1-Naphthol

Names: R07009

Source identifiers: KEGG R07009, ModelSEED rxn04816, VMH HMR_7008
MetaNetX MNXR110722
